PDNP1: pathway-derived functional interactions
Reactome functional interaction network. Organism: Homo sapiens.

PDNP1 is functionally linked, without direction, to [same complex, shared input] COL4A1, COL4A2, COL4A3, COL4A4, COL4A5, COL4A6, IBSP.